ELANE: innate immunity interactions
Curated in InnateDB. Organism: Homo sapiens.

AZU1 interacts with ELANE (physical association). two hybrid, PMID 19506020
CEBPE interacts with ELANE (physical association; ELANE dna). electrophoretic mobility supershift assay, chronic myeloid leukemia cell line, PMID 10233885
Cleavage reaction involving CCL14 and ELANE (protein cleavage; ELANE as enzyme, CCL14 as enzyme target). protease assay, neutrophil, PMID 16034099
Cleavage reaction involving ELANE and CAMP (cleavage; ELANE as enzyme, CAMP as enzyme target; CAMP dna). protease assay, neutrophil, PMID 11389039
Cleavage reaction involving ELANE and Grn (cleavage reaction; ELANE as enzyme, Grn as enzyme target; ELANE dna). protease assay, PMID 12526812
Cleavage reaction involving ELANE and IL8 (protein cleavage; ELANE as enzyme, IL8 as enzyme target). protease assay, PMID 9029135
Cleavage reaction involving ELANE and SFTPD (cleavage reaction; ELANE as enzyme, SFTPD as enzyme target). enzymatic study, PMID 22860023
Cleavage reaction involving ELANE and Sparc (protein cleavage; Sparc as enzyme target, ELANE as enzyme). protease assay, PMID 1555584
Cleavage reaction involving IL33 and ELANE (protein cleavage; ELANE as enzyme, IL33 as enzyme target). protease assay, PMID 22307629; detection by mass spectrometry, PMID 22307629
Complex of 3 interactors (physical association). anti tag coimmunoprecipitation, fibroblast, embryonic fibroblast cell line, PMID 19506020
ELANE interacts with A2M (physical association). two hybrid, PMID 19506020
ELANE interacts with ACLY (physical association). two hybrid, PMID 19506020
ELANE interacts with AES (physical association). two hybrid, PMID 19506020
ELANE interacts with ALAS2 (physical association). two hybrid, PMID 19506020
ELANE interacts with C1QA (physical association). two hybrid, PMID 19506020
ELANE interacts with C1QC (physical association). two hybrid, PMID 19506020
ELANE interacts with CEBPB (physical association; ELANE dna). chromatin immunoprecipitation assay, monocyte, histiocytic lymphoma cell, PMID 18647749
ELANE interacts with CHIT1 (physical association). two hybrid, PMID 19506020
ELANE interacts with COL4A2 (physical association). two hybrid, PMID 19506020
ELANE interacts with COX5A (physical association). two hybrid, PMID 19506020
ELANE interacts with COX5B (physical association). two hybrid, PMID 19506020
ELANE interacts with CTSD (physical association). two hybrid, PMID 19506020
ELANE interacts with Cdkn1a (physical association; Cdkn1a dna). chromatin immunoprecipitation assay, fibroblast, embryonic fibroblast cell line, PMID 19506020
ELANE interacts with DCAF7 (physical association). two hybrid, PMID 19506020
ELANE interacts with DTX2 (physical association). two hybrid, PMID 19506020
ELANE interacts with EHMT2 (physical association; ELANE dna). chromatin immunoprecipitation assay, monocyte, histiocytic lymphoma cell, PMID 18647749
ELANE interacts with ELN (physical association). solid phase assay, PMID 10544250; solid phase assay, PMID 10471600
ELANE interacts with ELN (physical association; ELANE dna). solid phase assay, PMID 10544250; solid phase assay, PMID 10471600
ELANE interacts with FCGRT (physical association). two hybrid, PMID 19506020
ELANE interacts with GAMT (physical association). two hybrid, PMID 19506020
ELANE interacts with GBA2 (physical association). two hybrid, PMID 19506020
ELANE interacts with HSPD1 (physical association). two hybrid, PMID 19506020
ELANE interacts with MMP9 (physical association). two hybrid, PMID 19506020
ELANE interacts with MT-CO2 (physical association). two hybrid, PMID 19506020
ELANE interacts with MT-CO3 (physical association). two hybrid, PMID 19506020
ELANE interacts with N4BP2L2 (physical association). two hybrid, PMID 19506020
ELANE interacts with PIGA (physical association). two hybrid, PMID 19506020
ELANE interacts with UROD (physical association). two hybrid, PMID 19506020
ELANE interacts with VPS29 (physical association). two hybrid, PMID 19506020
ELANE interacts with WDR6 (physical association). two hybrid, PMID 19506020
ELANE interacts with WRAP73 (physical association). two hybrid, PMID 19506020